Methotrexate
Lucilia cuprina, Comparative Toxicogenomics Database, MeSH D008727

Methotrexate results in decreased activity of protein:
- DHFR (PMID 24417268)

Effects on cell and tissue processes:
- Methotrexate results in decreased larval development (PMID 24417268)
